The C-type Natriuretic Peptide (CNP) Family (TC 1.C.46)
=======================================================

Transporter Classification Database family. Class 1: Channels/Pores; subclass 1.C: Pore-Forming Toxins (Proteins and Peptides). 5 transport systems.

1.C.46.1.1  CNP precursor protein (CNP-22 and CNP-29) Animals CNP precursor protein of Homo sapiens
Substrates: cation
Protein: NPPC (P23582) - C-type natriuretic peptide - Homo sapiens (Human) - Secreted
Structures: 1JDP
OMIM: 600296
PMIDs: 2018508, 1339402, 15815621, 15489334, 1472040, 1672777, 11533490
Pfam: PF00212

1.C.46.1.2  Full snake Bradykinin-potentiating and C-type natriuretic peptides (265aas)
Example: Bradykinin-potentiating peptide of Bothrops jararaca (Q9PW56) [Animals]
Substrates: cation
Protein: Q9PW56 - Bradykinin-potentiating and C-type natriuretic peptides - Bothrops jararaca (Jararaca) (Bothrops jajaraca) - Cell membrane / Multi-pass membrane protein
PMIDs: 12716428
Pfam: PF00212

1.C.46.2.1  Cardiac Peptide (145aas)
Example: Cardiac peptide of Salmo salar (Q78AW6) [Animals]
Substrates: cation
Protein: Q78AW6 - Cardiac peptide - Salmo salar (Atlantic salmon) - Secreted
PMIDs: 10650955
Pfam: PF00212

1.C.46.2.2  Full ventricular natriuretic peptide precursor
Example: Full ventricular natriuretic peptide of Acipenser transmontanus (P83962) [Animals]
Substrates: cation
Protein: vnp (P83962) - Ventricular natriuretic peptide - Acipenser transmontanus (White sturgeon) (Sinosturio transmontanus) - 1 TMS - Secreted
PMIDs: 15072558
Pfam: PF00212

1.C.46.2.3  Sothern et al. 1995
Example: NPPA of Homo sapiens [Natriuretic peptide A of 151 aas, NPPA. The atrial NPPA is a hormone that plays a key role in mediating cardio-renal homeostasis, and is involved in vascular remodeling and regulating energy metabolism (Sothern et al. 1995). It acts by specifically binding and stimulating NPR1 to produce cGMP, which in turn activates effector proteins, such as PRKG1, that drive various biological responses (Rubattu et al. 2014).It regulates vasodilation, natriuresis, diuresis and aldosterone synthesis and is therefore essential for regulating blood pressure, controlling the extracellular fluid volume and maintaining the fluid-electrolyte balance (Sothern et al. 1995).]
Protein: NPPA (P01160) - Natriuretic peptides A - Homo sapiens (Human) - 1 TMS - Secreted